Glyceraldehyde-3-phosphate dehydrogenase, testis-specific (gene GAPDHS, UniProt O14556, HMDBP00689, locus 19q13.12); also called GAPDH-2, Spermatogenic cell-specific glyceraldehyde 3-phosphate dehydrogenase 2, Spermatogenic glyceraldehyde-3-phosphate dehydrogenase

Organism: Homo sapiens
EC: 1.2.1.12
Location: Cytoplasm
General function: Involved in glyceraldehyde-3-phosphate dehydrogenase activity
Specific function: May play an important role in regulating the switch between different pathways for energy production during spermiogenesis and in the spermatozoon. Required for sperm motility and male fertility (By similarity).
Domains: Gp_dh_C (PF02800), Gp_dh_N (PF00044)

Reactions
reaction R01061 (experimental data)

Pathways
glycolysis; Glycolysis / Gluconeogenesis (map00010)

Associated metabolites
Glyceraldehyde 3-phosphate; Glyceric acid 1,3-biphosphate; NAD; NADH; NADP; NADPH; Phosphate; Hydrogen Ion

Gene Ontology
Biological process: positive regulation of glycolysis; small molecule metabolic process; spermatid development; sperm motility; glycolysis; gluconeogenesis
Cellular component: cytosol; microtubule-based flagellum
Function: nad or nadh binding; glyceraldehyde-3-phosphate dehydrogenase activity; oxidoreductase activity; catalytic activity; nucleotide binding; binding; oxidoreductase activity, acting on the aldehyde or oxo group of donors; oxidoreductase activity, acting on the aldehyde or oxo group of donors, nad or nadp as acceptor
Molecular function: NADP binding; NAD binding; glyceraldehyde-3-phosphate dehydrogenase (NAD+) (phosphorylating) activity
Process: metabolic process; monosaccharide metabolic process; oxidation reduction; small molecule metabolic process; glucose metabolic process; hexose metabolic process; alcohol metabolic process

References
PMID 14702039, PMID 15489334, PMID 15057824, PMID 10714828, PMID 16820410